Relations of Homo sapiens JMY in Comparative Toxicogenomics Database, through Pathway Commons
Gene-to-gene relations here were derived automatically, often by joining two papers through a shared chemical. They need not mean that one gene acts on the other.

JMY has its expression controlled by PIK3CA [PMID 20453058]; TP73.
JMY has its state changed by AQP7 [PMID 11972053, 32406909]; AQP9 [PMID 11972053, 19341753, 32406909]; AS3MT [PMID 28537708, 32406909]; CTSL [PMID 23968587, 32406909]; GSTO1 [PMID 16930657, 32406909]; PNP [PMID 12928150, 19248796, 32406909]; SLCO1B1 [PMID 16479312, 32406909].
JMY is affected by 14-Deoxy-11,12-didehydroandrographolide [PMID 22101062]; 17beta-estradiol [PMID 20106945, 23373633, 36581016]; 2,2',4,4'-Tetrabromodiphenyl ether [PMID 19095052]; 2,3,7,8-tetrachlorodibenzodioxine [PMID 20106945, 21632981]; CGP 52608 [PMID 28238834]; Copper [PMID 20971185]; Dasatinib [PMID 20579391]; Enterolactone [PMID 19167446]; FR900359 [PMID 37730182]; Lactic Acid [PMID 30851411]; Zinc deficiency [PMID 18593933]; acrylamide [PMID 32763439]; aflatoxin B1 [PMID 20106945]; all-trans-retinoic acid [PMID 33167477]; arsenite(3-) [PMID 32406909]; avobenzone [PMID 31016361]; benzo[a]pyrene [PMID 27901495]; benzo[a]pyrene diol epoxide I [PMID 20018196]; bisphenol A [PMID 26063408, 29275510]; cadmium atom [PMID 35301059]; caffeine [PMID 35688186]; calcitriol [PMID 21592394]; cisplatin [PMID 27594783]; copper(II) sulfate [PMID 19549813]; coumestrol [PMID 19167446].
JMY is affected by cyclosporin A [PMID 20106945, 21632981, 25562108, 27989131]; dimethylarsinous acid [PMID 23487506]; doxorubicin [PMID 29803840]; ethyl methanesulfonate [PMID 23649840]; formaldehyde [PMID 23649840]; methyl methanesulfonate [PMID 23649840]; methylmercury chloride [PMID 28001369]; nickel atom [PMID 23195993]; perfluorononanoic acid [PMID 32588087]; phenobarbital [PMID 19159669]; progesterone [PMID 21795739]; quercetin [PMID 21632981]; resorcinol [PMID 22623647]; silicon dioxide [PMID 25895662]; sirolimus [PMID 21245298]; sodium arsenite [PMID 28595984, 30528433, 34032870]; sunitinib [PMID 31533062]; testosterone [PMID 21592394, 33359661]; urethane [PMID 28818685]; valproic acid [PMID 29154799]; vorinostat [PMID 27188386].
JMY is in a complex with G3BP1; RORA.